Scott2024 - Genome-scale metabolic model of Clostridium luticellarii (BioModels MODEL2411260001): Nicotinate and nicotinamide metabolism
Organism: Clostridium luticellarii
8 reactions and 7 genes.
The model assigns no subsystems; reactions are grouped by the KEGG pathway of their KEGG reaction, so a group may be only a fragment of its pathway.

1. L-aspartate oxidase, EC 1.4.1.21
   L-Aspartate + NAD+ -> 2 H+ + Iminoaspartate + NADH  (cytosol)
   Genes: CLJU_RS12015

2. Quinolinate synthase, EC 2.5.1.72
   Dihydroxyacetone phosphate + Iminoaspartate -> 2 H2O + Phosphate + Quinolinate  (cytosol)
   Genes: CLJU_RS12020

3. Nicotinate-nucleotide diphosphorylase (carboxylating), EC 2.4.2.19
   2 H+ + 5-Phospho-alpha-D-ribose 1-diphosphate + Quinolinate -> CO2 + Nicotinate D-ribonucleotide + Diphosphate  (cytosol)
   Genes: CLJU_RS12010

4. Nicotinate-nucleotide adenylyltransferase, EC 2.7.7.18, 2.7.7.1
   ATP + H+ + Nicotinate D-ribonucleotide -> Deamino-NAD+ + Diphosphate  (cytosol)
   Genes: CLJU_RS03645

5. Nicotinate-mononucleotide adenylyltransferase, EC 6.3.5.1
   ATP + Deamino-NAD+ + L-Glutamine + H2O -> AMP + L-Glutamate + H+ + NAD+ + Diphosphate  (cytosol)
   Genes: PRR84984.1

6. L-aspartate oxidase, EC 1.4.1.21
   L-Aspartate + NADP+ -> 2 H+ + Iminoaspartate + NADPH  (cytosol)
   Genes: CLJU_RS12015

7. Purine nucleoside phosphorylase, EC 2.4.2.1
   Phosphate + N Ribosylnicotinamide <-> H+ + Nicotinamide + Alpha-D-Ribose 1-phosphate  (cytosol)
   Genes: CLJU_RS10190

8. NAD kinase, EC 2.7.1.23
   ATP + NAD+ -> ADP + H+ + NADP+  (cytosol)
   Genes: PRR86536.1

Genes: CLJU_RS12015, CLJU_RS03645, CLJU_RS12010, CLJU_RS10190, CLJU_RS12020, PRR86536.1, PRR84984.1